Ripply2 (MGI:MGI:2685968)
GO-CAM causal activity model. Organism: Mus musculus.

Annotated activities:
- Ripply2 acts causally upstream of or within Notch signaling pathway [genetic interaction: PMID 20346937]
- Ripply2 acts causally upstream of or within determination of left/right symmetry [mutant phenotype: PMID 17531978]
- Ripply2 acts causally upstream of or within post-anal tail morphogenesis [mutant phenotype: PMID 17531978]
- Ripply2 acts causally upstream of or within somite rostral/caudal axis specification [genetic interaction: PMID 20346937]
- Ripply2 acts causally upstream of or within regulation of gene expression (input Mesp2) [genetic interaction: PMID 20346937]
- Ripply2 acts causally upstream of or within axis specification [mutant phenotype: PMID 17531978]
- Ripply2 acts causally upstream of or within somitogenesis [mutant phenotype: PMID 17531978]
- Ripply2 acts causally upstream of or within ossification [mutant phenotype: PMID 17531978]
- Ripply2 acts causally upstream of or within bone morphogenesis [genetic interaction: PMID 20346937]